Pathway figure: TRIM proteins positively regulate innate immune signaling pathways
Paper: TRIM proteins: A ‘swiss army knife’ of antiviral immunity. Elise Chabot, et al. PLoS Pathog. 2025 May;21(5). PMC12068639, F2
Possible Homo sapiens genes, matched automatically to the figure's text: CGAS, TRIM38, TRIM10, TRIM25, TRIM4, TRIM21, PPP6C, JAK1, TYK2, STAT1, STAT2, TLR3, TRIM65, MAVS, TRIM14, TRIM56, IRF9, TBK1, IRF3, IRF7, TRIM8, PIN1, TRIM5

Caption: Upon recognition of viral DNAs or RNAs, pattern-recognition receptors (PRRs) such as TLR3, cGas/STING and RLRs (RIG-I and MDA5) are activated by TRIM proteins [12,15–20,26,28]. Except for TLR3, this positive regulation is dependent on polyubiquitination or SUMOylation catalyzed by TRIM proteins. TRIM proteins actions on immune signaling pathways result in the promotion of type I interferon production, which in turn activates the expression of many TRIM proteins, through the JAK/STAT signaling pathway. TRIM21 itself detects intracellular opsonized viruses and initiates the NF-κB pathway [25,26]. Created in BioRender. Lucifora, J. (2025) https://BioRender.com/d11y722
